Prdm14 (MGI:MGI:3588194)
GO-CAM causal activity model. Organism: Mus musculus.

Annotated activities:
- Prdm14 has RNA binding [PMID 24268575]
- Prdm14 has chromatin DNA binding [PMID 24268575]
- Prdm14 has histone methyltransferase binding; input Carm1 [PMID 24183668]
- Prdm14 has methyltransferase regulator activity; input Carm1 [PMID 24183668]
- Prdm14 acts causally upstream of or within germ cell development (occurs in testis) [PMID 18622394]
- Prdm14 acts causally upstream of or within epigenetic regulation of gene expression [PMID 22482507]
- Prdm14 acts causally upstream of or within germ-line stem cell population maintenance [PMID 23670199]
- Prdm14 acts causally upstream of or within embryo implantation [PMID 24268575]
- Prdm14 acts causally upstream of or within inner cell mass cell fate commitment [PMID 24183668]
- Prdm14 acts causally upstream of or within regulation of gene expression (input Dppa3) [PMID 18622394]
- Prdm14 acts causally upstream of or within negative regulation of fibroblast growth factor receptor signaling pathway (occurs in primordial germ cell) [PMID 23670199]
- Prdm14 acts causally upstream of or within negative regulation of gene expression, epigenetic (occurs in primordial germ cell; input Dnmt3b; input Uhrf1) [PMID 23670199]
- Prdm14 acts causally upstream of or within stem cell population maintenance [PMID 24268575]
- Prdm14 acts causally upstream of or within cell morphogenesis [PMID 18622394]
- Prdm14 acts causally upstream of or within inactivation of paternal X chromosome by genomic imprinting [PMID 24268575]
- Prdm14 acts causally upstream of or within cell fate specification (results in specification of germ cell) [PMID 18622394]
- Prdm14 acts causally upstream of or within regulation of gene expression (input Snai1) [PMID 18622394]
- Prdm14 acts causally upstream of or within fertilization [PMID 18622394]
- Prdm14 acts causally upstream of or within regulation of gene expression (input Hoxa1) [PMID 18622394]
- Prdm14 acts causally upstream of or within germ cell development (occurs in ovary) [PMID 18622394]
- Prdm14 acts causally upstream of or within homeostasis of number of cells within a tissue (acts on population of germ cell) [PMID 18622394]
- Prdm14 acts causally upstream of or within negative regulation of transcription by RNA polymerase II [PMID 24268575]
- Prdm14 acts causally upstream of or within regulation of gene expression (input Sox2) [PMID 18622394]
Other statements:
- Prdm14 (located in nucleus (part of early embryonic cell (metazoa); part of 4-cell stage embryo)) [PMID 24183668]